Reaction: 1-22:6(4Z,7Z,10Z,13Z,16Z,19Z)-2-lysophosphatidylcholine + (9Z,12Z)-octadecadienoate = Phosphatidylcholine(22:6(4Z,7Z,10Z,13Z,16Z,19Z)/18:2(9Z,12Z)) + H2O
Not balanced or not checked.

The same reaction in each source database:
- BiGG: H+ + Linoleic acid (all cis C18:2) n-6 + 1-22:6(4Z,7Z,10Z,13Z,16Z,19Z)-2-lysophosphatidylcholine = H2O H2O + Phosphatidylcholine(22:6(4Z,7Z,10Z,13Z,16Z,19Z)/18:2(9Z,12Z))

Names: Phospholipase A2 (22:6(4Z,7Z,10Z,13Z,16Z,19Z)/18:2(9Z,12Z)) (phosphatidylcholine)

Source identifiers: BiGG PLA2PC_DHA_LNA_c
MetaNetX MNXR160854
